Reaction: NAD+ + R-(-)-Octan-2-ol <-> NADH + H+ + Octan-2-one (SABIO-RK)
MetaNetX Reaction: MNXR130028

Drosophila lebanonensis: alcohol dehydrogenase (EC 1.1.1.1).
  - R-(-)-Octan-2-ol + NAD+ => H+ + Octan-2-one + NADH; recombinant; pH 9.5, 23.5 °C; Km(R-(-)-Octan-2-ol) 0.0005 M, concentration(R-(-)-Octan-2-ol) 5e-05 to 0.1 M, kcat/Km(R-(-)-Octan-2-ol) 1.62e+04 M^-1 s^-1, concentration(NAD+) 0.0005 M, kcat 8.1 s^-1